miRNAs in the Regulation of Cancer Immune Response: Effect of miRNAs on Cancer Immunotherapy
miRNAs in the Regulation of Cancer Immune Response: Effect of miRNAs on Cancer Immunotherapy. Faheem Hyder Pottoo, et al. Cancers (Basel). 2021 Dec;13(23):6145. PMC8656569, F1

Showing the involvement of miRNAs as the central regulator of immunity via NF-kB pathway. TIRAP, TRAM, TLR4, TNF-R, RIP1, FADD, TRAF-2, TRADD, IRAK, TAB-2, TGF-β-activated kinase 1/MAP3K7-binding protein 2; TAK, IKK, and CYLD.

Candidate Homo sapiens genes, from OCR of the figure and alias matching: TIRAP, MYD88, IRAK1, TRAF6, IRAK4, TAB2, TRADD, FADD, TRAF2, CYLD
